dl-Isoprenaline hydrochloride and pronase
KEGG drug D04343
Also called: Isopal P (TN)

[Properties]
* Component: dl-Isoprenaline hydrochloride, Pronase

[Efficacy]
* Bronchodilator

[Classification]
* Anatomical Therapeutic Chemical (ATC) classification > R RESPIRATORY SYSTEM > R03 DRUGS FOR OBSTRUCTIVE AIRWAY DISEASES > R03A ADRENERGICS, INHALANTS > R03AK Adrenergics in combination with corticosteroids or other drugs, excl. anticholinergics > R03AK02 Isoprenaline and other drugs for obstructive airway diseases

[Comment]
* ATC code: R03AK02

[Cross-references]
* PubChem: 17398064
